Reaction: H(+) + NADPH + 7Alpha,24-Dihydroxy-5Beta-Cholestan-3-One = NADP(+) + 5Beta-Cholestan-3Alpha,7Alpha,12Alpha,24(S)-Tetrol
Mass and charge balanced.
Compounds:
- H(+) (MNXM1; mnx:PROTON), H, charge 1, SMILES [H+]
- NADPH (MNXM738702; chebi:57783), C21H26N7O17P3, charge -4, SMILES NC(=O)C1=CN([C@@H]2O[C@H](COP(=O)([O-])OP(=O)([O-])OC[C@H]3O[C@@H](N4C=NC5=C4N=CN=C5N)[C@H](OP(=O)([O-])[O-])[C@@H]3O)[C@@H](O)[C@H]2O)C=CC1
- 7Alpha,24-Dihydroxy-5Beta-Cholestan-3-One (MNXM744564; biggM:M01081), C27H46O4, charge 0, SMILES CC(C)C(O)CC[C@@H](C)C1CCC2C3C(C[C@H](O)[C@@]21C)[C@@]1(C)CCC(=O)CC1C[C@H]3O
- NADP(+) (MNXM5; chebi:58349), C21H25N7O17P3, charge -3, SMILES NC(=O)C1=CC=C[N+]([C@@H]2O[C@H](COP(=O)([O-])OP(=O)([O-])OC[C@H]3O[C@@H](N4C=NC5=C4N=CN=C5N)[C@H](OP(=O)([O-])[O-])[C@@H]3O)[C@@H](O)[C@H]2O)=C1
- 5Beta-Cholestan-3Alpha,7Alpha,12Alpha,24(S)-Tetrol (MNXM744561; biggM:M01077), C27H48O4, charge 0, SMILES CC(C)[C@@H](O)CC[C@@H](C)C1CCC2C3C(C[C@H](O)[C@@]21C)[C@@]1(C)CC[C@@H](O)CC1C[C@H]3O

The same reaction in each source database:
- BiGG: Nicotinamide adenine dinucleotide phosphate + 5Beta-Cholestan-3Alpha,7Alpha,12Alpha,24(S)-Tetrol = H+ + Nicotinamide adenine dinucleotide phosphate - reduced + 7Alpha,24-Dihydroxy-5Beta-Cholestan-3-One

Names: 3Alpha-Hydroxysteroid 3-Dehydrogenase (Si-Specific)

Source identifiers: BiGG HMR_1742
MetaNetX MNXR158434
